Protein: map2
Species: Schizosaccharomyces pombe
Database: Gene Ontology annotations (PomBase)
Regulator gene: SPCC1795.06, P-factor pheromone Map2

Activated targets (1):
- mam2 (SPAC11H11.04), pheromone p-factor receptor Mam2: target of mating pheromone activity, direct assay, during or as part of positive regulation of pheromone response MAPK cascade, PMID 22500108
